TRIM27-mediated inhibition of starvation-induced autophagy via ubiquitination of STK38L and ULK1 (Human)
Organism: Homo sapiens
Type: Gene Ontology causal activity model

Activities:
1. ubiquitin protein ligase activity, enabled by TRIM27 [PMID 35670107]
   input: STK38L [PMID 35670107]
   occurs in: cytoplasm [PMID 17156811]
   part of: negative regulation of autophagy [PMID 35670107]
   directly positively regulates (+) step 2 (STK38L protein serine/threonine kinase activity) [PMID 35670107]

2. protein serine/threonine kinase activity, enabled by STK38L [PMID 35670107]
   input: ULK1 [PMID 35670107]
   occurs in: cytoplasm [PMID 35670107]
   part of: negative regulation of autophagy [PMID 35670107]
   provides input for step 3 (TRIM27 ubiquitin protein ligase activity) [PMID 35670107]

3. ubiquitin protein ligase activity, enabled by TRIM27 [PMID 35670107]
   input: ULK1 [PMID 35670107]
   occurs in: cytoplasm [PMID 35670107]
   part of: negative regulation of autophagy [PMID 35670107]
   directly negatively regulates (-) step 4 (ULK1 protein serine/threonine kinase activity) [PMID 35670107]

4. protein serine/threonine kinase activity, enabled by ULK1 [PMID 18936157]
   input: ATG13 [PMID 35670107]
   occurs in: cytoplasm [PMID 35670107]
   part of: positive regulation of autophagy [PMID 35670107]

Gene products: ATG13, STK38L, TRIM27, ULK1